alpha-naphthoflavone
Bos taurus, Comparative Toxicogenomics Database, MeSH C011512

Interactions in context:
- alpha-naphthoflavone inhibits the reaction [3,4,3',4'-tetrachlorobiphenyl results in increased expression of CYP1A1 mRNA] (PMID 21803134)
- alpha-naphthoflavone inhibits the reaction [3,4,5,3',4'-pentachlorobiphenyl results in increased expression of CYP1A1 mRNA] (PMID 21803134)
- alpha-naphthoflavone inhibits the reaction [3,4,3',4'-tetrachlorobiphenyl results in increased expression of CYP1B1 mRNA] (PMID 21803134)
- alpha-naphthoflavone inhibits the reaction [3,4,5,3',4'-pentachlorobiphenyl results in increased expression of CYP1B1 mRNA] (PMID 21803134)

Effects on cell and tissue processes:
- alpha-naphthoflavone inhibits the reaction [Thapsigargin results in increased manganese ion transmembrane transport], in Adrenal Medulla, Chromaffin Cells, Cells, Cultured (PMID 12183654)
- alpha-naphthoflavone inhibits the reaction [[Thapsigargin results in increased manganese ion transmembrane transport] which results in increased uptake of Manganese], in Adrenal Medulla, Chromaffin Cells, Cells, Cultured (PMID 12183654)
